Type: protein
Organism: Homo sapiens

Targets:
[this protein] up-regulates Colloid (phenotype) (indirect). PMID 24251883
[this protein] up-regulates Thyroid_hormonogenesis (phenotype) (indirect). PMID 30886364

Regulator: TG
Identifier: P01266
Protein name: Thyroglobulin